# suppressor for copper-sensitivity B
KEGG ortholog K08344
Symbol: scsB

## Functional classification
KEGG Orthology (KO) > Brite Hierarchies > Protein families: signaling and cellular processes > Transporters
Transporters > Other transporters > Transmembrane electron carriers

## Cross-references
TC: 5.A.1.5
